Relations of Homo sapiens ASIC5 in Comparative Toxicogenomics Database, through Pathway Commons
This database curates links between chemicals and genes. Its gene-to-gene pairs are inferred by rule, often only because both genes are linked to the same chemical, so the cited papers may not show a direct effect.

ASIC5 is affected by CGP 52608 [PMID 28238834]; S-(1,2-dichlorovinyl)-L-cysteine [PMID 35811015]; aflatoxin B1 [PMID 27153756]; benzo[a]pyrene [PMID 27901495]; malathion [PMID 37047231]; nickel atom [PMID 14575637]; paracetamol [PMID 29067470]; trichostatin A [PMID 14575637].
ASIC5 is in a complex with RORA.